a 2-acylglycerol + a 1,2-diacyl-sn-glycero-3-phosphocholine = a 1,2-diacylglycerol + a 1-acyl-sn-glycero-3-phosphocholine
Rhea reaction RHEA:78439

Left side:
- a 2-acylglycerol [2-monoglyceride]: CHEBI:17389; formula C4H7O4R, charge 0; SMILES [1*]C(=O)OC(CO)CO
- a 1,2-diacyl-sn-glycero-3-phosphocholine [1,2-diacyl-sn-glycero-3-phosphocholine]: CHEBI:57643; formula C10H18NO8PR2, charge 0; SMILES [1*]C(=O)OC[C@H](COP(=O)([O-])OCC[N+](C)(C)C)OC([2*])=O
Right side:
- a 1,2-diacylglycerol [1,2-diglyceride]: CHEBI:49172; formula C5H6O5R2, charge 0; SMILES [1*]C(=O)OCC(CO)OC([2*])=O
- a 1-acyl-sn-glycero-3-phosphocholine [1-O-acyl-sn-glycero-3-phosphocholine]: CHEBI:58168; formula C9H19NO7PR, charge 0; SMILES [1*]C(=O)OC[C@@H](O)COP(=O)([O-])OCC[N+](C)(C)C
Reaction SMILES (left to right): [1*]C(=O)OC(CO)CO.[1*]C(=O)OC[C@]([H])(COP(=O)([O-])OCC[N+](C)(C)C)OC([2*])=O>>[1*]C(=O)OCC(CO)OC([2*])=O.[1*]C(=O)OC[C@@H](O)COP(=O)([O-])OCC[N+](C)(C)C
Status: preliminary, chemically balanced.
Specific form of: a 2-acylglycerol + a 1,2-diacyl-sn-glycero-3-phosphocholine = a monoacyl-sn-glycero-3-phosphocholine + a 1,2-diacylglycerol (RHEA:44824)

Enzymes curated in Swiss-Prot (5 proteins, 5 organisms):
- Bos taurus (Bovine): PLA2G15, Lysosomal phospholipase A and acyltransferase (Q8WMP9; physiological direction left-to-right; by similarity)
- Canis lupus familiaris (Dog) (Canis familiaris): PLA2G15, Lysosomal phospholipase A and acyltransferase (Q6XPZ3; physiological direction left-to-right; by similarity)
- Homo sapiens (Human): PLA2G15, Lysosomal phospholipase A and acyltransferase (Q8NCC3; physiological direction left-to-right; by similarity)
- Mus musculus (Mouse): Pla2g15, Lysosomal phospholipase A and acyltransferase (Q8VEB4; physiological direction left-to-right; curator inference; PMID:17626977)
- Rattus norvegicus (Rat): Pla2g15, Lysosomal phospholipase A and acyltransferase (Q675A5; physiological direction left-to-right; by similarity)

Literature: PMID:18037386
